# Finaconitine
KEGG compound C08684

Properties:
* Formula: C33H46N2O10
* Exact mass: 630.3152
* Mol weight: 630.72

Classification:
* Phytochemical compounds > Alkaloids > Alkaloids derived by amination reactions > Terpenoid alkaloids

Cross-references:
* CAS: 81161-27-5
* PubChem: 10877
* ChEBI: 5061
* KNApSAcK: C00001640
* J-GLOBAL: J2.411.316G
